MNXR202289: reaction in the MetaNetX namespace

Reaction: (2E)-decenoyl-[ACP] + diphosphate + AMP = holo-[ACP] + ATP + (2E)-decenoate
Not balanced or not checked.
Compounds:
- (2E)-decenoyl-[ACP] (MNXM1091250; rheaG:9639)
- diphosphate (MNXM11; chebi:33019), HO7P2, charge -3, SMILES [H]OP(=O)([O-])OP(=O)([O-])[O-]
- AMP (MNXM728294; chebi:456215), C10H12N5O7P, charge -2, SMILES NC1=NC=NC2=C1N=CN2[C@@H]1O[C@H](COP(=O)([O-])[O-])[C@@H](O)[C@H]1O
- holo-[ACP] (MNXM1091285; rheaG:9685)
- ATP (MNXM3; chebi:30616), C10H12N5O13P3, charge -4, SMILES NC1=NC=NC2=C1N=CN2[C@@H]1O[C@H](COP(=O)([O-])OP(=O)([O-])OP(=O)([O-])[O-])[C@@H](O)[C@H]1O
- (2E)-decenoate (MNXM734607; chebi:143529), C10H17O2, charge -1, SMILES CCCCCCC/C=C/C(=O)[O-]

The same reaction in each source database:
- Rhea 75539: (2E)-decenoate + holo-[ACP] + ATP = (2E)-decenoyl-[ACP] + AMP + diphosphate
